mannosylglucosyl-3-phosphoglycerate synthase
KEGG ortholog K21369
Symbol: mggA
EC: 2.4.1.270

## Functional classification
* KEGG Orthology (KO) > Brite Hierarchies > Protein families: metabolism > Glycosyltransferases
* Enzymes > 2. Transferases > 2.4  Glycosyltransferases > 2.4.1  Hexosyltransferases > 2.4.1.270  mannosylglucosyl-3-phosphoglycerate synthase
* Glycosyltransferases > Polysaccharide > Bacterial polysaccharide (excluding LPS)

## Cross-references
* COG: COG0438
* CAZy: GT4

## References
* Fernandes C et al. Two alternative pathways for the synthesis of the rare compatible solute mannosylglucosylglycerate in Petrotoga mobilis. J Bacteriol 192:1624-33 (2010) PMID:20061481
